# Angiopoietin like family
Organism: Homo sapiens
Source: HGNC, mainclass

Members (8):
1. ANGPTL1, ANGPTL2, ANGPTL3, ANGPTL4, ANGPTL5, ANGPTL6, ANGPTL7, ANGPTL8